MNXR154970: Production of Decenoylcarnitine

Reaction: Decenoyl Coenzyme A + (R)-carnitine = 9-Decenoylcarnitine + CoA
Not balanced or not checked.
Compounds:
- Decenoyl Coenzyme A (MNXM1092628; biggM:c101coa)
- (R)-carnitine (MNXM1105737; chebi:16347), C7H15NO3, charge 0, SMILES C[N+](C)(C)C[C@H](O)CC(=O)[O-]
- 9-Decenoylcarnitine (MNXM1363429; chebi:88543), C17H31NO4, charge 0, SMILES C=CCCCCCCCC(=O)OC(CC(=O)[O-])C[N+](C)(C)C
- CoA (MNXM727276; chebi:57287), C21H32N7O16P3S, charge -4, SMILES CC(C)(COP(=O)([O-])OP(=O)([O-])OC[C@H]1O[C@@H](N2C=NC3=C2N=CN=C3N)[C@H](O)[C@@H]1OP(=O)([O-])[O-])[C@@H](O)C(=O)NCCC(=O)NCCS

The same reaction in each source database:
- BiGG C101CPT1 (Production of Decenoylcarnitine): Coenzyme A + Decenoyl Carnitine = L-Carnitine + Decenoyl Coenzyme A
